MNXR159914: Very long O-antigen consisting of 100 repeat units group O:38 to lipopolysaccharide ligase

Reaction: Periplasmic lipopolysaccharide group O:38 with a very long O antigen polysaccharide (MNXM1092116) + undecaprenyl diphosphate (MNXM1364680) = Periplasmic O antigen group O:38 polysaccharide with a very long chain length (100 repeat units) (MNXM1092324) + Core oligosaccharide lipid A (MNXM47647)
Not balanced or not checked.
Compounds:
- Periplasmic lipopolysaccharide group O:38 with a very long O antigen polysaccharide (MNXM1092116; biggM:LPS38_VL)
- undecaprenyl diphosphate (MNXM1364680; chebi:53042), C55H92O7P2, charge 0, SMILES CC(C)=CCCC(C)=CCCC(C)=CCCC(C)=CCCC(C)=CCCC(C)=CCCC(C)=CCCC(C)=CCCC(C)=CCCC(C)=CCCC(C)=CCOP(=O)(O)OP(=O)(O)O
- Periplasmic O antigen group O:38 polysaccharide with a very long chain length (100 repeat units) (MNXM1092324; biggM:OA38_VL)
- Core oligosaccharide lipid A (MNXM47647; biggM:colipa), C176H307N2O100P4, charge -7, SMILES CCCCCCCCCCCCCC(=O)OC(CCCCCCCCCCC)CC(=O)OC1C(NC(=O)CC(CCCCCCCCCCC)OC(=O)CCCCCCCCCCC)C(OCC2OC(OP(=O)([O-])O)C(NC(=O)CC(O)CCCCCCCCCCC)C(OC(=O)CC(O)CCCCCCCCCCC)C2O)OC(COC2(C(=O)[O-])CC(OC3(C(=O)[O-])CC(OC4(C(=O)[O-])CC(O)C(O)C(C(O)CO)O4)C(OC4OC(C)C(O)C(O)C4O)C(C(O)CO)O3)C(OC3OC(C(O)CO)C(OP(=O)([O-])O)C(OC4OC(C(O)COC5OC(C(O)CO)C(O)C(O)C5O)C(OP(=O)([O-])O)C(OC5OC(COC6OC(CO)C(O)C(O)C6O)C(O)C(OC6OC(CO)C(O)C(O)C6OC6OC(COC7OC(C(O)CO)C(O)C(O)C7O)C(O)C(O)C6O)C5O)C4O)C3O)C(C(O)CO)O2)C1OP(=O)([O-])O

The same reaction in each source database:
- BiGG OA38LVL (Very long O-antigen consisting of 100 repeat units group O:38 to lipopolysaccharide ligase): H+ + Undecaprenyl diphosphate + Periplasmic lipopolysaccharide group O:38 with a very long O antigen polysaccharide = Core oligosaccharide lipid A + Periplasmic O antigen group O:38 polysaccharide with a very long chain length (100 repeat units)
